Reaction: D-Aspartate + D-4-Hydroxy-2-oxoglutarate <-> Oxaloacetate + L-erythro-4-Hydroxyglutamate (SABIO-RK)